Organism: Homo sapiens
Source: CancerGeneCensus, translocation partner

Members (3):
- MTCP1, OLIG2, TCL1A

Category: TRA